Winchester syndrome
KEGG disease H02089
Category: Musculoskeletal disease

Winchester syndrome is a rare skeletal disorder originally described nearly 50 years ago in two sisters with a severe crippling osteolysis. Previously, Winchester syndrome and multicentric osteolysis, nodulosis, and arthropathy (MONA) were presumed to be allelic disorders arising from mutations in the MMP2 gene. But it has been demonstrated that mutations in MMP14 result in this disease.

Genes
MMP14 (matrix metallopeptidase 14)

Classification
Human diseases in ICD-11 classification > 15 Diseases of the musculoskeletal system or connective tissue > Osteopathies or chondropathies > FB86  Disorders associated with bone growth

Comment
See also H00472.

Cross-references
ICD-11: FB86.2
OMIM: 277950

References
Winchester P et al. A new acid mucopolysaccharidosis with skeletal deformities simulating rheumatoid arthritis. Am J Roentgenol Radium Ther Nucl Med 106:121-8 (1969) PMID:4238825
Evans BR et al. Mutation of membrane type-1 metalloproteinase, MT1-MMP, causes the multicentric osteolysis and arthritis disease Winchester syndrome. Am J Hum Genet 91:572-6 (2012) doi:10.1016/j.ajhg.2012.07.022
